ZCCHC7 (zinc finger, CCHC domain containing 7)
Signalling relations curated in SPIKE. Organism: Homo sapiens.

- Upstream: MYC inhibits (-) ZCCHC7 by transcription regulation. MYC putative target genes [Zeller 2006, PMID 17093053]
- Interacts with: SNIP1 (Y2H) [PMID 15231748]